Pathway enrichment
In silico analysis reveals distinct changes in markers of epithelial to mesenchymal transition in glioma subtypes. Nives Pećina-Šlaus, et al. Biomol Biomed. 2025 Sep 19;25(12). PMC12461275, SF1

Pathway enrichment. Pathway WP4239 (Epithelial-to-mesenchymal transition in colorectal cancer) is presented

Automatic matches of the figure's words to Homo sapiens gene names (unchecked): NRP2, MAPK4, GRB2, FZD9, FZD8, LPP, EIF5A2, HRAS, KRAS, C2, CDH2, DSP, PKP2, JUP, SPARC, STRAP, VTN
